L-methionine biosynthesis via salvage pathway in Paracoccidioides brasiliensis (strain Pb03)

Class: Amino-acid biosynthesis

Sub-pathway: L-methionine from S-methyl-5-thio-alpha-D-ribose 1-phosphate
Step 1 of 6: Methylthioribose-1-phosphate isomerase, gene MRI1, UniProt C0S1C8, EC 5.3.1.23
  5-(methylsulfanyl)-alpha-D-ribose 1-phosphate = 5-(methylsulfanyl)-D-ribulose 1-phosphate [RHEA:19989]
  Location: Cytoplasm. Nucleus
  Function: Catalyzes the interconversion of methylthioribose-1-phosphate (MTR-1-P) into methylthioribulose-1-phosphate (MTRu-1-P).
  Evidence for the pathway: by sequence model
Step 2 of 6: Methylthioribulose-1-phosphate dehydratase, gene MDE1, UniProt C0S4Z7, EC 4.2.1.109
  5-(methylsulfanyl)-D-ribulose 1-phosphate = 5-methylsulfanyl-2,3-dioxopentyl phosphate + H2O [RHEA:15549]
  Cofactors: Zn(2+)
  Location: Cytoplasm
  Function: Catalyzes the dehydration of methylthioribulose-1-phosphate (MTRu-1-P) into 2,3-diketo-5-methylthiopentyl-1-phosphate (DK-MTP-1-P).
  Evidence for the pathway: by sequence model
